FBXL12: pathway-derived functional interactions
Reactome functional interaction network. Organism: Homo sapiens.

- FBXL12 acts on [catalysis, same complex, shared input] UBE2A.
- FBXL12 acts on and is acted on by [catalysis, same complex, shared input] CCDC22, COMMD1, CUL1, DCUN1D3, RBX1, RPS27A, SKP1, UBA52, UBB, UBC.
- FBXL12 acts on and is acted on by [catalysis, shared input] BTRC, CCNF, DTX3L, FBXL13, FBXL14, FBXL15, FBXL16, FBXL18, FBXL19, FBXL20, FBXL21P, FBXL22, FBXL3, FBXL4, FBXL5, FBXL7, FBXL8, FBXO10, FBXO11, FBXO15, FBXO17, FBXO2, FBXO21, FBXO22, FBXO27, FBXO30, FBXO31, FBXO32, FBXO4, FBXO40, FBXO41, FBXO44, FBXO6, FBXO7, FBXO9, FBXW10, FBXW11, FBXW12, FBXW2, FBXW4, FBXW5, FBXW7, FBXW8, FBXW9, HECTD2, HERC5, HERC6, HUWE1, LMO7, LONRF1, MIB2, MYLIP, NEDD4L, RBBP6, RBCK1, RLIM, RNF114, RNF115, RNF144B, RNF19A, RNF19B, RNF213, RNF217, SIAH1, SIAH2, SKP2, SMURF2, SPSB1, TRIM21, TRIM36, TRIM69, TRIP12, UBR2, UNKL, WSB1, ZNRF1, ZNRF2.
- FBXL12 is acted on by [catalysis, inhibition, same complex, shared input] DCUN1D1, NEDD8, UBE2M.
- FBXL12 is acted on by [catalysis] COPS2, COPS3, COPS4, COPS5, COPS6, COPS7A, COPS7B, COPS8, GPS1.
- FBXL12 is functionally linked, without direction, to [same complex, shared input] CAND1.